Myog (MGI:MGI:97276)
Organism: Mus musculus
Type: Gene Ontology causal activity model

Annotated activities:
- Myog has DNA-binding transcription activator activity, RNA polymerase II-specific; input Klhl40 [direct assay: PMID 24361185]
- Myog has DNA-binding transcription factor activity [direct assay: PMID 12486129]
- Myog has DNA-binding transcription factor activity, RNA polymerase II-specific [author statement supported by traceable reference: PMID 1846704]
- Myog has RNA polymerase II cis-regulatory region sequence-specific DNA binding; input Srpk3 [direct assay: PMID 16140986]
- Myog has RNA polymerase II cis-regulatory region sequence-specific DNA binding; input Barx2 [direct assay: PMID 12486129]
- Myog has RNA polymerase II cis-regulatory region sequence-specific DNA binding; input Cav3 [direct assay: PMID 10835421]
- Myog has chromatin DNA binding; output Mymk [direct assay: PMID 25085416]
- Myog has cis-regulatory region sequence-specific DNA binding; input Trim72 [direct assay: PMID 20399744]
- Myog acts causally upstream of or within myotube differentiation [genetic interaction: PMID 22106411]
- Myog acts causally upstream of or within positive regulation of DNA-templated transcription [direct assay: PMID 17904117]
- Myog acts causally upstream of or within cellular response to growth factor stimulus [direct assay: PMID 15322112]
- Myog acts causally upstream of or within cellular response to lithium ion [direct assay: PMID 15673614]
- Myog acts causally upstream of or within positive regulation of transcription by RNA polymerase II (input Barx2) [direct assay: PMID 12486129]
- Myog acts causally upstream of or within positive regulation of transcription by RNA polymerase II (input Cav3) [direct assay: PMID 10835421]
- Myog acts causally upstream of or within cellular response to tumor necrosis factor [direct assay: PMID 24349514]
- Myog acts causally upstream of or within skeletal muscle tissue development [author statement supported by traceable reference: PMID 1846704]
- Myog acts causally upstream of or within skeletal muscle fiber development (occurs in skeletal muscle tissue) [mutant phenotype: PMID 8393145]
- Myog acts causally upstream of or within muscle organ development [genetic interaction: PMID 8587605]
- Myog acts causally upstream of or within ossification [mutant phenotype: PMID 8587605]
- Myog acts causally upstream of or within positive regulation of transcription by RNA polymerase II [direct assay: PMID 8760303]
- Myog has protein binding; input Fbxo22 [physical interaction: PMID 19319192]
- Myog has protein binding [physical interaction: PMID 9234731]
- Myog has sequence-specific DNA binding [direct assay: PMID 22638570]
Other statements:
- Myog (located in nucleus (part of somite 08 dermomyotome)) [direct assay: PMID 16554364]
- Myog (located in nucleus (part of somite 09 dermomyotome)) [direct assay: PMID 16554364]
- Myog (located in nucleus (part of somite 10 dermomyotome)) [direct assay: PMID 16554364]
- Myog (located in nucleus (part of somite 11 dermomyotome)) [direct assay: PMID 16554364]
- Myog (located in nucleus (part of somite 12 dermomyotome)) [direct assay: PMID 16554364]
- Myog (located in nucleus) [direct assay: PMID 19319192]